Automatic matches of the figure's words to Homo sapiens gene names (unchecked): CASP1, CASP2, CASP8, CASP10, CASP5, CASP3, CASP9, CASP14, TNF, NFKB1, CASP12, CASP4, ADAM17, CASP6, CASP7, TNFRSF1A

Caption: Simplified scheme of TNF-α signaling. The action of TNF-α at the cellular level is mediated by the cell surface receptors TNF-R p55 and TNF-R p75. Whether TNF-α induces cell differentiation or apoptosis depends on the signaling pathway activated within the cell. The TNF-α-induced survival pathway seems to be mediated by the transcription factor NF-κB. In cases in which TNF-α induces apoptosis, the crucial intracellular signaling event is the sequential activation of caspases. The membrane-bound TNF-Rs can be proteolytically cleaved from the cell membrane by the proteolytic action of a disintegrin metalloproteinase called TNF-α converting enzyme. Abbreviations: tumor necrosis factor-alpha (TNF-α), TNF receptor (TNF-R), TNF-α converting enzyme (TACE), nuclear factor-κB (NF-KB), NF-KB inducing kinase (NIK) [].
Paper: The TNF-α System: Functional Aspects in Depression, Narcolepsy and Psychopharmacology. Mark Berthold-Losleben, et al. Curr Neuropharmacol. 2008 Sep;6(3):193-202. PMC2687935, Fig. (1)
Pathway figure: Simplified scheme of TNFA signaling
